Regulon: HexR regulon
Species: Ralstonia pickettii 12J
Database: RegPrecise 3
Biological process: Central carbohydrate metabolism
Effector: 2-keto-3-deoxy-6-phosphogluconate
Regulator family: RpiR
Regulator locus tag: Rpic_4864
Regulog: HexR - Ralstonia
Regulator type: Transcription factor
Regulation mode: repressor (activator)
Size: 4 genes in 2 operons
Method: comparative genomics reconstruction; positions are relative to the first gene's start codon

Regulated operons:
Operon edd
  Sites: TTGTAGTATTACTACAA at -231 (score 5.7); TTGTAGgAAAatTACAg at -55 (score 4.2)
  edd (Rpic_4868): Phosphogluconate dehydratase (EC 4.2.1.12)
Operon zwf-pgl-glk
  Sites: CTGTAATTTTCCTACAA at -269 (score 4.2); TTGTAGTAATACTACAA at -93 (score 5.7)
  zwf (Rpic_4867): Glucose-6-phosphate 1-dehydrogenase (EC 1.1.1.49)
  pgl (Rpic_4866): 6-phosphogluconolactonase (EC 3.1.1.31), eukaryotic type
  glk (Rpic_4865): Glucokinase (EC 2.7.1.2)
